Ptgfr, prostaglandin F receptor (Mus musculus)
==============================================

Lipid-related gene in the LIPID MAPS Proteome Database (LMP002000). Gene ID 19220. UniProt P43117.

Synonyms: AI957154; PGF; fp
Alternate names: prostaglandin F2-alpha receptor; PGF receptor; PGF2-alpha receptor; prostanoid FP receptor; prostaglandin F2alpha receptor
Map Location: 3 H3 3 76.96 cM
Function: Receptor for prostaglandin F2-alpha (PGF2-alpha). The activity of this receptor is mediated by G proteins which activate a phosphatidylinositol-calcium second messenger system. Initiates luteolysis in the corpus luteum (By similarity). {ECO:0000250}.
Similarity: Belongs to the G-protein coupled receptor 1 family. {ECO:0000255 PROSITE-ProRule:PRU00521}.
Subcellular Location: Cell membrane; Multi-pass membrane protein.
KEGG pathways: Calcium signaling pathway
Reactome pathways: Prostanoid ligand receptors
GO function: prostaglandin F receptor activity (IEA)
GO process: calcium-mediated signaling using intracellular calcium source (IEA); negative regulation of apoptotic process (IMP); response to lipopolysaccharide (IMP)
GO component: cytoplasm (IEA); extracellular region (IEA); integral component of membrane (IEA); plasma membrane (IEA)
Domains: G protein-coupled receptor, rhodopsin-like; GPCR, rhodopsin-like, 7TM; Prostaglandin DP receptor; Prostaglandin F receptor; Prostanoid receptor